4-O-dimethylallyl-L-tyrosine synthase
EC 2.5.1.122
Class: Transferases > Transferring alkyl or aryl groups, other than methyl groups > Transferring alkyl or aryl groups, other than methyl groups (only sub-subclass identified to date)
Systematic name: prenyl-diphosphate:L-tyrosine 4-O-prenyltransferase
Also called: SirD; dimethylallyl diphosphate:L-tyrosine 4-O-dimethylallyltransferase

[Reaction]
  prenyl diphosphate + L-tyrosine = diphosphate + 4-O-prenyl-L-tyrosine

[Reactions in KEGG]
  Dimethylallyl diphosphate + L-Tyrosine <=> Diphosphate + 4-O-Dimethylallyl-L-tyrosine (R10968)

[Substrates]
  prenyl diphosphate; L-tyrosine

[Products]
  diphosphate; 4-O-prenyl-L-tyrosine

[Comment]
  The enzyme is involved in biosynthesis of the phytotoxin sirodesmin PL by the phytopathogenic ascomycete Leptosphaeria maculans.

[Orthologs]
  4-O-dimethylallyl-L-tyrosine synthase (SIRD, K21339)

[History]
  EC 2.5.1.122 created 2014

[References]
  Kremer A and Li SM. A tyrosine O-prenyltransferase catalyses the first pathway-specific step in the biosynthesis of sirodesmin PL. Microbiology 156:278-86 (2010) PMID:19762440
  Zou HX et al. The tyrosine O-prenyltransferase SirD catalyzes O-, N-, and C-prenylations. Appl Microbiol Biotechnol 89:1443-51 (2011) PMID:21038099
